Pyridoxine 5'-phosphate biosynthesis in Maricaulis maris (strain MCS10) (Caulobacter maris)

Class: Cofactor biosynthesis

Sub-pathway: pyridoxine 5'-phosphate from D-erythrose 4-phosphate
Step 4 of 5: 4-hydroxythreonine-4-phosphate dehydrogenase, gene pdxA (Mmar10_1222), UniProt Q0AQC2, EC 1.1.1.262
  4-(phosphooxy)-L-threonine + NAD(+) = 3-amino-2-oxopropyl phosphate + CO2 + NADH [RHEA:32275]
  Cofactors: Zn(2+), Mg(2+), Co(2+)
  Location: Cytoplasm
  Function: Catalyzes the NAD(P)-dependent oxidation of 4-(phosphooxy)-L-threonine (HTP) into 2-amino-3-oxo-4-(phosphooxy)butyric acid which spontaneously decarboxylates to form 3-amino-2-oxopropyl phosphate (AHAP).
  Evidence for the pathway: by sequence model
